CHMP4C (Homo sapiens): relations recorded in Comparative Toxicogenomics Database
This database curates links between chemicals and genes. Its gene-to-gene pairs are inferred by rule, often only because both genes are linked to the same chemical, so the cited papers may not show a direct effect.

CHMP4C has its expression controlled by NOG [PMID 27188386]; PIK3CA [PMID 20453058].
CHMP4C is affected by 17beta-estradiol [PMID 31614463]; CGP 52608 [PMID 28238834]; Lactic Acid [PMID 30851411]; N(alpha)-methyl-L-tryptophan [PMID 31054353]; aflatoxin B1 [PMID 27153756]; all-trans-retinoic acid [PMID 21934132]; benzo[a]pyrene [PMID 27901495]; bis(2-ethylhexyl) phthalate [PMID 31163220]; cadmium dichloride [PMID 26472689]; calcitriol [PMID 16002434, 26485663]; cyclosporin A [PMID 25562108]; dicrotophos [PMID 28302478]; dorsomorphin [PMID 27188386]; folic acid [PMID 21867686]; formaldehyde [PMID 28937961]; ivermectin [PMID 32959892]; mercury dibromide [PMID 26272509, 27188386]; phenylmercury acetate [PMID 26272509, 27188386]; potassium chromate [PMID 22714537]; sunitinib [PMID 31533062]; triclosan [PMID 30510588]; urethane [PMID 28818685]; valproic acid [PMID 24383497].
CHMP4C is in a complex with RORA.